Regulator: SUFU
Type: protein
Organism: Homo sapiens
Identifier: Q9UMX1
Protein name: Suppressor of fused homolog

Targets:
SUFU stabilizes GLI2 by binding. PMID 20463034
SUFU stabilizes GLI3 by binding. PMID 20463034
SUFU up-regulates SAP18 by binding. PMID 11960000
SUFU up-regulates SUFU by binding. PMID 10564661
SUFU down-regulates the activity of GLI1 by binding. PMID 15367681
SUFU down-regulates GLIS3 by binding. PMID 21543335
SUFU down-regulates the activity of GLI2 by relocalization. PMID 16316410
SUFU down-regulates the activity of GLI3 by relocalization. PMID 10433919
SUFU down-regulates GLI3 by relocalization. PMID 10564661
SUFU down-regulates GLIS2 by relocalization. PMID 16316410